pentanoyl-CoA + oxidized [electron-transfer flavoprotein] + H(+) = (2E)-pentenoyl-CoA + reduced [electron-transfer flavoprotein]
Rhea reaction RHEA:43456

Left side:
- pentanoyl-CoA [pentanoyl-CoA(4−)]: CHEBI:57389; formula C26H40N7O17P3S, charge -4; SMILES CCCCC(=O)SCCNC(=O)CCNC(=O)[C@H](O)C(C)(C)COP(=O)([O-])OP(=O)([O-])OC[C@H]1O[C@@H](n2cnc3c(N)ncnc32)[C@H](O)[C@@H]1OP(=O)([O-])[O-]
- oxidized [electron-transfer flavoprotein]: GENERIC:10685; reactive part FAD (CHEBI:57692)
- H(+) [hydron]: CHEBI:15378; formula H, charge 1; SMILES [H+]
Right side:
- (2E)-pentenoyl-CoA [(2E)-pentenoyl-CoA(4−)]: CHEBI:86160; formula C26H38N7O17P3S, charge -4; SMILES CC/C=C/C(=O)SCCNC(=O)CCNC(=O)[C@H](O)C(C)(C)COP(=O)([O-])OP(=O)([O-])OC[C@H]1O[C@@H](n2cnc3c(N)ncnc32)[C@H](O)[C@@H]1OP(=O)([O-])[O-]
- reduced [electron-transfer flavoprotein]: GENERIC:10686; reactive part FADH2 (CHEBI:58307)
Reaction SMILES (left to right): CCCCC(=O)SCCNC(=O)CCNC(=O)[C@H](O)C(C)(C)COP(=O)([O-])OP(=O)([O-])OC[C@H]1O[C@@H](N2C=NC3=C2N=CN=C3N)[C@H](O)[C@@H]1OP(=O)([O-])[O-].CC1=CC2=C(C=C1C)N(C[C@H](O)[C@H](O)[C@H](O)COP(=O)([O-])OP(=O)([O-])OC[C@H]1O[C@@H](N3C=NC4=C3N=CN=C4N)[C@H](O)[C@@H]1O)C1=NC(=O)[N-]C(=O)C1=N2.[H+]>>CC/C=C/C(=O)SCCNC(=O)CCNC(=O)[C@H](O)C(C)(C)COP(=O)([O-])OP(=O)([O-])OC[C@H]1O[C@@H](N2C=NC3=C2N=CN=C3N)[C@H](O)[C@@H]1OP(=O)([O-])[O-].CC1=CC2=C(C=C1C)N(C[C@H](O)[C@H](O)[C@H](O)COP(=O)([O-])OP(=O)([O-])OC[C@H]1O[C@@H](N3C=NC4=C3N=CN=C4N)[C@H](O)[C@@H]1O)C1=C(N2)C(=O)NC(=O)N1
Status: approved, chemically balanced.
Gene Ontology function: GO:0016937 short-chain fatty acyl-CoA dehydrogenase activity
Specific form of: a short-chain 2,3-saturated fatty acyl-CoA + oxidized [electron-transfer flavoprotein] + H(+) = a short-chain (2E)-enoyl-CoA + reduced [electron-transfer flavoprotein] (RHEA:47196)

Enzymes curated in Swiss-Prot (18 proteins, 8 organisms):
- Bos taurus (Bovine): ACADM, Medium-chain specific acyl-CoA dehydrogenase, mitochondrial (Q3SZB4; physiological direction left-to-right; by similarity); IVD, Isovaleryl-CoA dehydrogenase, mitochondrial (Q3SZI8; physiological direction left-to-right; by similarity); ACADS, Short-chain specific acyl-CoA dehydrogenase, mitochondrial (Q3ZBF6; physiological direction left-to-right; experimental; PMID:6712627)
- Homo sapiens (Human): ACADM, Medium-chain specific acyl-CoA dehydrogenase, mitochondrial (P11310; physiological direction left-to-right; by similarity); ACADS, Short-chain specific acyl-CoA dehydrogenase, mitochondrial (P16219; physiological direction left-to-right; by similarity; PMID:11134486); IVD, Isovaleryl-CoA dehydrogenase, mitochondrial (P26440; physiological direction left-to-right; experimental; PMID:7640268)
- Rattus norvegicus (Rat): Acadm, Medium-chain specific acyl-CoA dehydrogenase, mitochondrial (P08503; physiological direction left-to-right; experimental; PMID:3968063); Ivd, Isovaleryl-CoA dehydrogenase, mitochondrial (P12007; physiological direction left-to-right; by similarity); Acads, Short-chain specific acyl-CoA dehydrogenase, mitochondrial (P15651; physiological direction left-to-right; experimental; PMID:3968063)
- Macaca fascicularis (Crab-eating macaque) (Cynomolgus monkey): ACADM, Medium-chain specific acyl-CoA dehydrogenase, mitochondrial (Q8HXY8; physiological direction left-to-right; by similarity)
- Mus musculus (Mouse): Acadm, Medium-chain specific acyl-CoA dehydrogenase, mitochondrial (P45952; physiological direction left-to-right; by similarity); Acads, Short-chain specific acyl-CoA dehydrogenase, mitochondrial (Q07417; physiological direction left-to-right; by similarity); Ivd, Isovaleryl-CoA dehydrogenase, mitochondrial (Q9JHI5; physiological direction left-to-right; by similarity)
- Pan troglodytes (Chimpanzee): ACADM, Medium-chain specific acyl-CoA dehydrogenase, mitochondrial (A5A6I0; physiological direction left-to-right; by similarity)
- Pongo abelii (Sumatran orangutan) (Pongo pygmaeus abelii): ACADS, Short-chain specific acyl-CoA dehydrogenase, mitochondrial (Q5RAS0; physiological direction left-to-right; by similarity); IVD, Isovaleryl-CoA dehydrogenase, mitochondrial (Q5RBD5; physiological direction left-to-right; by similarity)
- Sus scrofa (Pig): ACADM, Medium-chain specific acyl-CoA dehydrogenase, mitochondrial (P41367; physiological direction left-to-right; by similarity); ACADS, Short-chain specific acyl-CoA dehydrogenase, mitochondrial (P79273; physiological direction left-to-right; by similarity)

Literature: PMID:7640268
